L2hgdh (MGI:MGI:2384968)
GO-CAM causal activity model. Organism: Mus musculus.

Annotated activities:
- L2hgdh has (S)-2-hydroxyglutarate dehydrogenase activity [sequence orthology: PMID 15548604]
Other statements:
- L2hgdh (located in membrane) [sequence orthology: PMID 15548604]
- L2hgdh (located in mitochondrion) [high throughput direct assay: PMID 18614015]